ZFP3 (Homo sapiens): relations recorded in Comparative Toxicogenomics Database
Pathway Commons computed the links between genes from records about chemicals. Many just mean that two genes share a chemical or a treatment in the cited papers.

ZFP3 has its expression controlled by NOG [PMID 27188386].
ZFP3 is affected by 2-methylcholine [PMID 21179406]; CGP 52608 [PMID 28238834]; N(alpha)-methyl-L-tryptophan [PMID 31054353]; all-trans-retinoic acid [PMID 33167477]; atrazine [PMID 22378314]; benzo[a]pyrene [PMID 27901495]; dorsomorphin [PMID 27188386]; doxorubicin [PMID 29803840]; rotenone [PMID 29955902]; valproic acid [PMID 23179753, 24383497, 26272509, 27188386].
ZFP3 is in a complex with RORA.